Candidate Homo sapiens genes, from OCR of the figure and alias matching: SMAD2, MTOR, RUNX1, TES, MMP3, MMP9

Caption: Hypothetical contribution of EMT-like process to the pathophysiology of RA. Upon stimuli such as inflammation (IL-1β, TNF-α and IL-17) or hypoxia, several signaling pathways become activated in normal FLS present in the synovial lining. These EMT signaling pathways culminate with the production of several EMT-related TFs such as SNAI1, HIF-1α and Runx1 leading to the acquisition of more mesenchymal features. These activated FLS called RA-FLS gain migratory and invasive properties together with an increased resistance to apoptosis resulting in the generation of hyperplastic synovial lining. Abbreviations: AKT: protein kinase B; α-SMA: α-smooth muscle actin; CIA: collagen-induced arthritis; EMT: epithelial-mesenchymal transition; HIF1α: hypoxia-inducible factor 1α; IL: interleukin; MMPs: matrix metalloproteases; mTOR: mammalian target of rapamycin; NF-κB: nuclear factor-κB; PI3K: phosphoinositide 3-kinase; RA: rheumatoid arthritis; RA-FLSs: RA fibroblast-like synoviocytes; RUNX1: runt-related transcription factor 1; SMAD: homolog of the Drosophila protein, mothers against decapentaplegic (Mad) and the Caenorhabditis elegans protein Sma; SNAI1: Snail family transcriptional repressor 1; TFs: transcription factors; TGF-β: transforming growth factor-β; TNF: tumor necrosis factor. Created with Biorender.com (accessed on 20 August 2023).
Paper: Involvement of Epithelial-Mesenchymal Transition (EMT) in Autoimmune Diseases. Julie Sarrand, et al. Int J Mol Sci. 2023 Oct;24(19):14481. PMC10572663, F3
Pathway figure: Hypothetical contribution of EMT-like process to the pathophysiology of RA
